# BCAS1
Organism: Homo sapiens
Identifier: O75363
Protein name: Breast carcinoma-amplified sequence 1

Regulation collected from pathway and interaction resources:
AR (Androgen receptor) regulates transcription of BCAS1 [HTRIdb; PMID 20610535]
ESR1 (Estrogen receptor) regulates transcription of BCAS1 [HTRIdb, PAZAR, ReMap, DoRothEA confidence B; PMID 18414489]
Binding partners, no direction known: DYNLL1 [HINT, HPRD, LMPID, Lit-BM-17, SPIKE; PMID 11148209, 17353931, 21533121, 17145710]

Intercellular roles and location: intracellular